MNXR116993: reaction in the MetaNetX namespace

Reaction: 6alpha-hydroxyteasterone + an oxidized flavin + H2O = a reduced flavin + 6-deoxoteasterone + O2
Not balanced or not checked.
Compounds:
- 6alpha-hydroxyteasterone (MNXM147864; chebi:188499), C28H50O4, charge 0, SMILES CC(C)[C@H](C)[C@@H](O)[C@H](O)[C@@H](C)[C@H]1CC[C@H]2[C@@H]3C[C@H](O)[C@H]4C[C@@H](O)CC[C@]4(C)[C@H]3CC[C@]12C
- an oxidized flavin (MNXM729100; chebi:60531), C12H8N4O2*, charge -1, SMILES [*]N1C2=CC(C)=C(C)C=C2N=C2C(=O)[N-]C(=O)N=C21
- H2O (WATER; mnx:WATER), H2O, charge 0, SMILES [H]O[H]
- a reduced flavin (MNXM728238; chebi:62787), C12H11N4O2*, charge 0, SMILES [*]N1C2=CC(C)=C(C)C=C2NC2=C1NC(=O)NC2=O
- 6-deoxoteasterone (MNXM735212; chebi:20716), C28H50O3, charge 0, SMILES CC(C)[C@H](C)[C@@H](O)[C@H](O)[C@@H](C)[C@H]1CC[C@H]2[C@@H]3CC[C@H]4C[C@@H](O)CC[C@]4(C)[C@H]3CC[C@]12C
- O2 (MNXM735438; chebi:15379), O2, charge 0, SMILES O=O

The same reaction in each source database:
- MetaCyc RXN-11536: 6-deoxoteasterone + dioxygen + a reduced [NADPH-hemoprotein reductase] => 6-hydroxyteasterone + H2O + an oxidized [NADPH-hemoprotein reductase]
